TMEM98-associated signaling pathways across various human cancers reveal its context-dependent roles in tumor biology
Transmembrane protein TMEM98 as a multifunctional regulator in cancer: from signaling pathways to translational implications. Xiaoling Xu, et al. J Transl Med. 2025;23(NA). PMC12487263, F2

TMEM98-associated signaling pathways across various human cancers reveal its context-dependent roles in tumor biology. (a) In non-small cell lung cancer (NSCLC), TMEM98 promotes tumor progression by enhancing MMP-driven invasion and migration. (b) In gastric cancer, TMEM98 contributes to tumor progression through a positive feedback loop involving NF90, which stabilizes TMEM98 mRNA. (c) In hepatocellular carcinoma (HCC), TMEM98 activates the AKT signaling pathway and inhibits p53, leading to chemoresistance and tumor advancement. Conversely, (d) in ovarian cancer, TMEM98 exhibits tumor-suppressive activity by promoting apoptosis via caspase-3 activation and Bcl-2 inhibition. (e) In head and neck squamous cell carcinoma (HNSCC), TMEM98 is associated with increased tumor progression through upregulation of vimentin and cyclin D1, while being negatively regulated by miR-29c-5p to arrest cells in G2/M. (f) In HER2-positive breast cancer, TMEM98 serves as a subtype-specific marker correlated with poor prognosis. These findings underscore TMEM98’s multifaceted role in cancer progression and therapy response, dependent on tumor type and signaling context
